Relations of Homo sapiens ACADVL in KEGG, through Pathway Commons
These relations were computed from reaction records, so a cited paper may support only one of the underlying steps.

ACADVL catalyses a step that follows the step catalysed by AWAT2; GPD2; HMOX1; HMOX2; L2HGDH.
ACADVL catalyses a step that precedes the step catalysed by AWAT2; GPD2.